# NFATC4 (nuclear factor of activated T cells 4)

Organism: Homo sapiens
Source: PhosphoSitePlus regulatory sites

Modified sites with a known effect (8):
- S168 phosphorylation: QGGGAFFsPSPGSSS | function: intracellular localization; activity, inhibited | process: cell differentiation, altered; transcription, altered; cell growth, altered | PMID 11997522; 17213202
- S170 phosphorylation: GGAFFSPsPGSSSLS | function: intracellular localization; activity, inhibited | process: cell differentiation, altered; transcription, altered; cell growth, altered | PMID 11997522; 17213202
- S213 phosphorylation: ASRFGLGsPLPSPRA | process: transcription, induced | PMID 17875713
- S217 phosphorylation: GLGSPLPsPRASPRP | process: transcription, induced | PMID 17875713
- S259 phosphorylation: APGPTPAsPRPASPC | process: cell growth, induced; transcription, induced | PMID 27893713
- S281 phosphorylation: SGTPSSAsPALSRRG | process: transcription, altered | PMID 17213202
- S285 phosphorylation: SSASPALsRRGSLGE | process: transcription, altered | PMID 17213202
- S676 phosphorylation: SNGRRKRsPTQSFRF | domain RHD_dimer | function: activity, induced | process: transcription, induced | PMID 15657420

Protein type: DNA-binding; Transcription factor
UniProt: Q14934
